Curated chemical-gene interactions, Comparative Toxicogenomics Database
Organism: Oryzias latipes

Effects on cell and tissue processes:
- [the compound affects embryo development] which affects bone development, in Embryo, Nonmammalian, Spine (PMID 39779229)
- the compound affects embryo development, in Embryo, Nonmammalian (PMID 39779229)
- [the compound affects embryo development] which affects heart development, in Embryo, Nonmammalian, Heart (PMID 39779229)

Compound: Selenic Acid (MeSH D064586)
